Organism: Burkholderia lata (strain ATCC 17760 / DSM 23089 / LMG 22485 / NCIMB 9086 / R18194 / 383)

Sub-pathway: L-histidine from 5-phospho-alpha-D-ribose 1-diphosphate
Step 1 of 9: ATP phosphoribosyltransferase, gene hisG (Bcep18194_A3522), UniProt Q39K92, EC 2.4.2.17
  1-(5-phospho-beta-D-ribosyl)-ATP + diphosphate = 5-phospho-alpha-D-ribose 1-diphosphate + ATP [RHEA:18473]
  Location: Cytoplasm
  Function: Catalyzes the condensation of ATP and 5-phosphoribose 1-diphosphate to form N'-(5'-phosphoribosyl)-ATP (PR-ATP). Has a crucial role in the pathway because the rate of histidine biosynthesis seems to be controlled primarily by regulation of HisG enzymatic activity.
  Evidence for the pathway: by sequence model
Step 1 of 9: ATP phosphoribosyltransferase regulatory subunit, gene hisZ (Bcep18194_A5103), UniProt Q39FR9
  Location: Cytoplasm
  Function: Required for the first step of histidine biosynthesis. May allow the feedback regulation of ATP phosphoribosyltransferase activity by histidine.
  Evidence for the pathway: by sequence model
Step 2 of 9: Phosphoribosyl-ATP pyrophosphatase, gene hisE (Bcep18194_A3531), UniProt Q39K83, EC 3.6.1.31
  1-(5-phospho-beta-D-ribosyl)-ATP + H2O = 1-(5-phospho-beta-D-ribosyl)-5'-AMP + diphosphate + H(+) [RHEA:22828]
  Location: Cytoplasm
  Evidence for the pathway: by sequence model
Step 3 of 9: Phosphoribosyl-AMP cyclohydrolase, gene hisI (Bcep18194_A3530), UniProt Q39K84, EC 3.5.4.19
  1-(5-phospho-beta-D-ribosyl)-5'-AMP + H2O = 1-(5-phospho-beta-D-ribosyl)-5-[(5-phospho-beta-D-ribosylamino)methylideneamino]imidazole-4-carboxamide [RHEA:20049]
  Cofactors: Mg(2+), Zn(2+)
  Location: Cytoplasm
  Function: Catalyzes the hydrolysis of the adenine ring of phosphoribosyl-AMP.
  Evidence for the pathway: by sequence model
Step 4 of 9: 1-(5-phosphoribosyl)-5-[(5-phosphoribosylamino)methylideneamino] imidazole-4-carboxamide isomerase, gene hisA (Bcep18194_A3528), UniProt Q39K86, EC 5.3.1.16
  1-(5-phospho-beta-D-ribosyl)-5-[(5-phospho-beta-D-ribosylamino)methylideneamino]imidazole-4-carboxamide = 5-[(5-phospho-1-deoxy-D-ribulos-1-ylimino)methylamino]-1-(5-phospho-beta-D-ribosyl)imidazole-4-carboxamide [RHEA:15469]
  Location: Cytoplasm
  Evidence for the pathway: by sequence model
Step 5 of 9: Imidazole glycerol phosphate synthase subunit HisF, gene hisF (Bcep18194_A3529), UniProt Q39K85, EC 4.3.2.10
  5-[(5-phospho-1-deoxy-D-ribulos-1-ylimino)methylamino]-1-(5-phospho-beta-D-ribosyl)imidazole-4-carboxamide + L-glutamine = D-erythro-1-(imidazol-4-yl)glycerol 3-phosphate + 5-amino-1-(5-phospho-beta-D-ribosyl)imidazole-4-carboxamide + L-glutamate + H(+) [RHEA:24793]
  Location: Cytoplasm
  Function: IGPS catalyzes the conversion of PRFAR and glutamine to IGP, AICAR and glutamate. The HisF subunit catalyzes the cyclization activity that produces IGP and AICAR from PRFAR using the ammonia provided by the HisH subunit.
  Evidence for the pathway: by sequence model
Step 5 of 9: Imidazole glycerol phosphate synthase subunit HisH, gene hisH (Bcep18194_A3527), UniProt Q39K87, EC 4.3.2.10, 3.5.1.2
  5-[(5-phospho-1-deoxy-D-ribulos-1-ylimino)methylamino]-1-(5-phospho-beta-D-ribosyl)imidazole-4-carboxamide + L-glutamine = D-erythro-1-(imidazol-4-yl)glycerol 3-phosphate + 5-amino-1-(5-phospho-beta-D-ribosyl)imidazole-4-carboxamide + L-glutamate + H(+) [RHEA:24793]
  L-glutamine + H2O = L-glutamate + NH4(+) [RHEA:15889]
  Location: Cytoplasm
  Evidence for the pathway: by sequence model
Step 6 of 9: Imidazoleglycerol-phosphate dehydratase, gene hisB (Bcep18194_A3525), UniProt Q39K89, EC 4.2.1.19
  D-erythro-1-(imidazol-4-yl)glycerol 3-phosphate = 3-(imidazol-4-yl)-2-oxopropyl phosphate + H2O [RHEA:11040]
  Location: Cytoplasm
  Evidence for the pathway: by sequence model
Step 7 of 9: Histidinol-phosphate aminotransferase 1, gene hisC1 (Bcep18194_A3524), UniProt Q39K90, EC 2.6.1.9
  L-histidinol phosphate + 2-oxoglutarate = 3-(imidazol-4-yl)-2-oxopropyl phosphate + L-glutamate [RHEA:23744]
  Cofactors: pyridoxal 5'-phosphate
  Evidence for the pathway: by sequence model
Step 7 of 9: Histidinol-phosphate aminotransferase 2, gene hisC2 (Bcep18194_A6135), UniProt Q39CT7, EC 2.6.1.9
  L-histidinol phosphate + 2-oxoglutarate = 3-(imidazol-4-yl)-2-oxopropyl phosphate + L-glutamate [RHEA:23744]
  Cofactors: pyridoxal 5'-phosphate
  Evidence for the pathway: by sequence model
Step 7 of 9: Histidinol-phosphate aminotransferase 3, gene hisC3 (Bcep18194_C7445), UniProt Q39M27, EC 2.6.1.9
  L-histidinol phosphate + 2-oxoglutarate = 3-(imidazol-4-yl)-2-oxopropyl phosphate + L-glutamate [RHEA:23744]
  Cofactors: pyridoxal 5'-phosphate
  Evidence for the pathway: by sequence model
Step 9 of 9: Histidinol dehydrogenase, gene hisD (Bcep18194_A3523), UniProt Q39K91, EC 1.1.1.23
  L-histidinol + 2 NAD(+) + H2O = L-histidine + 2 NADH + 3 H(+) [RHEA:20641]
  Cofactors: Zn(2+)
  Evidence for the pathway: by sequence model

Pathway: L-histidine biosynthesis (amino-acid biosynthesis) in Burkholderia lata (strain ATCC 17760 / DSM 23089 / LMG 22485 / NCIMB 9086 / R18194 / 383).
